MNXR99546: Fe-enterobactin transport via ABC system (periplasm)

Reaction: H(+) (MNXM1) [side 1] + ADP (MNXM40333) [side 1] + Fe-enterobactin (MNXM730707) [side 1] + phosphate (MNXM9) [side 1] = ATP (MNXM3) [side 1] + Fe-enterobactin (MNXM730707) [side 2] + H2O (WATER) [side 1]
Mass and charge balanced. Transport between compartments.
Compounds:
- H(+) (MNXM1; mnx:PROTON), H, charge 1, SMILES [H+]
- ADP (MNXM40333; chebi:456216), C10H12N5O10P2, charge -3, SMILES NC1=NC=NC2=C1N=CN2[C@@H]1O[C@H](COP(=O)([O-])OP(=O)([O-])[O-])[C@@H](O)[C@H]1O
- Fe-enterobactin (MNXM730707; biggM:feenter), C30H21FeN3O15, charge -3, SMILES O=C1N[C@H]2COC(=O)[C@@H]3COC(=O)[C@H](COC2=O)NC(=O)C2=C4O[Fe-3]56(OC7=CC=CC1=C7O5)(OC1=CC=CC(=C1O6)C(=O)N3)OC4=CC=C2
- phosphate (MNXM9; chebi:43474), HO4P, charge -2, SMILES [H]OP(=O)([O-])[O-]
- ATP (MNXM3; chebi:30616), C10H12N5O13P3, charge -4, SMILES NC1=NC=NC2=C1N=CN2[C@@H]1O[C@H](COP(=O)([O-])OP(=O)([O-])OP(=O)([O-])[O-])[C@@H](O)[C@H]1O
- H2O (WATER; mnx:WATER), H2O, charge 0, SMILES [H]O[H]
EC numbers: 3.6.3.34 (Transferred entry: 7.2.2.16)

The same reaction in each source database:
- BiGG FEENTERabcpp (Fe-enterobactin transport via ABC system (periplasm)): ADP C10H12N5O10P2 [cytosol] + Fe-enterobactin [cytosol] + H+ [cytosol] + Phosphate [cytosol] = ATP C10H12N5O13P3 [cytosol] + H2O H2O [cytosol] + Fe-enterobactin [periplasm]
